Organism: Homo sapiens
Assembly: Heterotrimer

Components:
IL1A (Interleukin-1 alpha, UniProt P01583), 1 copy
IL1R1 processed chain (Interleukin-1 receptor type 1, UniProt P14778-PRO_0000415344), 1 copy
IL1RAP (Interleukin-1 receptor accessory protein, UniProt Q9NPH3), 1 copy

Evidence: biological system reconstruction evidence based on paralogy evidence used in manual assertion (ECO:0005546)
References: PMID 33391283, PMID 27264686, PMID 23847621, PMID 26656658, PMID 29247991, PMID 33482337

Complex: Precursor interleukin-1 alpha-soluble receptor type 1 complex
Complex Portal accession: CPX-9166
Also called: IL1A-sIL1R1-IL1RAP complex; IL1A-IL1R1-IL1R3 complex; IL1A-IL1R1-IL1RAcP complex; IL1A-IL1RT1-IL1AP complex; IL1A-IL1Ralpha-IL1AP complex; IL1F1-IL1R1-IL1AP complex

Complex formed on the binding of a pre-bound precursor form of interleukin-1 alpha (IL1A) and a soluble form of its receptor, interleukin-1R1 (IL1R1) to its coreceptor, interleukin-1 receptor accessory protein (IL1RAP). A member of the IL1 family of cytokines, IL1A is closely related to interleukin-1 beta (IL1B, P01584) carrying out similar biological functions by binding to their shared receptor complex. Although both IL1A and IL1B function via the same IL1R1 to drive an inflammatory response, IL1A acts as an alarmin and is thought to focus its efforts on local inflammation while IL1B acts as a master regulator of systemic inflammation. IL1A precursor protein (ProIL1A) is constitutively expressed by many cell types and is released upon necrotic cell death as a bioactive mediator, making it central to the pathogenesis of all conditions characterized by organ or tissue inflammation where the epitheilal barrier is disrupted. ProIL1A (this complex) is processed by calpain II (P17655) to produce the more biologically active, secreted form. IL1A activity is regulated by two forms of the IL1R1: a membrane-bound form (mIL1R1, CPX-9169) and a soluble form (sIL1R1, this complex) created through proteolytic release of the ectodomain (ECD) of mIL1R1 by matrix metalloproteases. Both forms of IL1R1 are biologically active and the ECD in both forms is vital for ligand recognition and binding.

Properties: IL1A, the ligand component of this complex is a 12-stranded beta sheet structure arranged in 3 similar lobes around a central axis, with the loop between strands 4 and 5 thought to play a role in receptor binding. sIL1R1 is a soluble ECD containing three Ig-like domains (D1, D2 and D3). The three Ig-like subdomains in the extracellular region of IL1R1 wrap around the 12-stranded beta-trefoil of IL1A, forming a composite binding interface for the recruitment of IL1RAP. A linker between D2/D3 is thought to confer additional flexibility to sIL1R1 than mIL1R1, in which conformational freedom is restricted, suggesting the two forms of the IL1R1 play different roles in cytokine recruitment and signalling.

Gene Ontology: interleukin-1 receptor complex (GO:0045323); interleukin-1, type I, activating receptor activity (GO:0004909); positive regulation of canonical NF-kappaB signal transduction (GO:0043123); positive regulation of inflammatory response (GO:0050729); interleukin-1-mediated signaling pathway (GO:0070498); positive regulation of MAPK cascade (GO:0043410); DNA binding (GO:0003677)